Pathway figure: effect of lipoxins on cytoplasmic signaling cascades and transcription factors.Notes: Lipoxin binds to its G protein-coupled receptor ALX/Formyl peptidyl receptor triggering a wide array of cytoplasmic signaling cascades
Paper: Lipoxins: nature’s way to resolve inflammation. Jayashree A Chandrasekharan, et al. J Inflamm Res. 2015;8:181-192. PMC4598198, F2
Possible Homo sapiens genes, matched automatically to the figure's text: MTOR, TNF, NAB1, EGR1, MPO
Possible Mus musculus genes, matched automatically to the figure's text: Saa, ras, Mtor, Tnf, Nab1, Egr1, Mpo

Caption: effect of lipoxins on cytoplasmic signaling cascades and transcription factors.Notes: Lipoxin binds to its G protein-coupled receptor ALX/Formyl peptidyl receptor triggering a wide array of cytoplasmic signaling cascades. Binding of lipoxin to its receptor ALX prevents binding of other pro-inflammatory ligands like SAA. Lipoxins could have alternative effects on PI3K and AKT pathway depending on the cell type. Lipoxins can control proliferation of immune cells and cancer cells by inhibiting growth promoting PI3K and AKT pathways. Lipoxins act to resolve inflammation by activating PI3K and AKT in macrophages to increase their life span. Lipoxin modulates levels of neutrophil for effective mounting and resolution of inflammation. They recruit neutrophils at the site of inflammation by increasing the cytosolic calcium levels and initiating pseudopodia movement, and at the same time control their proliferation by blocking MPO. Lipoxin controls synthesis and release of pro-inflammatory cytokines by increasing the mRNA level of suppressors of cytokine signaling and prevent transcription of inflammatory cytokines like IL-8 by inhibiting nuclear accumulation of NFκB and AP-1. Lipoxins are anti-angiogenic by blocking TNFα signaling. Lipoxins control the expression of inflammatory genes by decreasing levels of NFκB and AP-1 in the nucleus and increasing the levels of NAB1, Nrf2, and PPARγ. Green arrows indicate induction and red arrows indicate reduction in expression. Black lines indicate downstream biological events.Abbreviations: AP-1, activator protein-1; DAG, diacyl-glycerol; EGR1, early growth response 1 gene; ERK, extracellular signal-regulated kinase; IL-8, interleukin 8; IP3, inositol triphosphate; JAK, Janus kinase; MEK, mitogen-activated protein kinase kinase; MPO, myeloperoxidase; mTOR, mammalian target of rapamycin; NAB1, NGFIA binding protein 1; NFκB, Nuclear factor κB; Nrf2, nuclear factor like 2; ONOO, peroxonitrite anion; PI3K, phosphatidylinositol-4,5-bisphosphate 3-kinase; PLD, phospholipase D; PPAR, peroxisome proliferator activated receptor; SAA, serum amyloid A; TNFα, tumor necrosis factor alpha; SOCS, suppressors of cytokine signaling; PIPP, polyisoprenyl phosphate.
